L-ornithine(in) = L-ornithine(out)
Rhea reaction RHEA:71199

Left side:
- L-ornithine [L-ornithinium(1+)] (inside): CHEBI:46911; formula C5H13N2O2, charge 1; SMILES [NH3+]CCC[C@H]([NH3+])C(=O)[O-]
Right side:
- L-ornithine [L-ornithinium(1+)] (outside): CHEBI:46911; formula C5H13N2O2, charge 1; SMILES [NH3+]CCC[C@H]([NH3+])C(=O)[O-]
Reaction SMILES (left to right): [NH3+]CCC[C@H]([NH3+])C(=O)[O-]>>[NH3+]CCC[C@H]([NH3+])C(=O)[O-]
Status: approved, transport across a membrane, chemically balanced.
Cross-references: Reactome R-HSA-375768.3; Reactome R-HSA-375770.3; Reactome R-HSA-375776.3; Reactome R-HSA-375790.3; Reactome R-HSA-8959781.3; MetaCyc TRANS-RXN-230

Enzymes curated in Swiss-Prot (18 proteins, 8 organisms):
- Homo sapiens (Human): SLC7A1, High affinity cationic amino acid transporter 1 (P30825; by similarity); SLC7A2, Cationic amino acid transporter 2 (P52569; by similarity); SLC25A29, Mitochondrial basic amino acids transporter (Q8N8R3; experimental; PMID:24652292); SLC7A3, Cationic amino acid transporter 3 (Q8WY07; experimental; PMID:11591158); SLC25A2, Mitochondrial ornithine transporter 2 (Q9BXI2; experimental; PMID:12807890, PMID:22262851, PMID:26403849, PMID:11230163)
- Mus musculus (Mouse): Slc7a2, Cationic amino acid transporter 2 (P18581; curator inference; PMID:8385111); Slc7a3, Cationic amino acid transporter 3 (P70423; by similarity); Slc7a1, High affinity cationic amino acid transporter 1 (Q09143; experimental; PMID:1652100, PMID:1908564); Slc25a29, Mitochondrial basic amino acids transporter (Q8BL03; by similarity)
- Rattus norvegicus (Rat): Slc7a2, Cationic amino acid transporter 2 (B5D5N9; by similarity); Slc7a3, Cationic amino acid transporter 3 (O08812; experimental; PMID:9079705); Slc7a1, High affinity cationic amino acid transporter 1 (P30823; by similarity); Slc25a29, Mitochondrial basic amino acids transporter (Q5HZE0; by similarity)
- Bos taurus (Bovine): SLC25A29, Mitochondrial basic amino acids transporter (Q08DK7; by similarity)
- Danio rerio (Zebrafish) (Brachydanio rerio): slc7a2, Cationic amino acid transporter 2 (Q5PR34; by similarity)
- Gallus gallus (Chicken): SLC7A2, Cationic amino acid transporter 2 (B3TP03; by similarity)
- Sus scrofa (Pig): SLC7A2, Cationic amino acid transporter 2 (A8I499; by similarity)
- Xenopus laevis (African clawed frog): slc7a2, Cationic amino acid transporter 2 (Q6DCE8; by similarity)

Literature: PMID:11591158, PMID:1652100, PMID:26403849, PMID:24652292, PMID:8195186
